Galactose-6-phosphate isomerase subunit LacA (gene LACA, UniProt Q8DXC0, HMDBP12421)

Organism: Streptococcus agalactiae 2603V/R
EC: 5.3.1.26
Domains: LacAB_rpiB (PF02502)

Pathways
D-galactose 6-phosphate degradation; Galactose metabolism (map00052)

Gene Ontology
Biological process: galactose catabolic process; lactose catabolic process via tagatose-6-phosphate
Molecular function: galactose-6-phosphate isomerase activity

References
PMID 12200547